Casini2022 - Methanothermobacter marburgensis Marburg (BioModels MODEL2211290003): Amino Acids decomposition
Organism: Methanothermobacter marburgensis str. Marburg
1 reaction and 1 gene.

1. Ala: Alanine dehydrogenase, EC 1.4.1.1
   L-Alanine + water + NAD+ <=> Intracellular proton, H+_c + NADH + Ammonia + Pyruvate  (cytosol)
   Genes: ISG34_00400